MNXR162402: reaction in the MetaNetX namespace

Reaction: (3R)-3hydroxypalmitoyl-[acp] (MNXM1093504) = Trans hexadecenoyl-[acp] (MNXM1094286) + H2O (WATER)
Not balanced or not checked.
Compounds:
- (3R)-3hydroxypalmitoyl-[acp] (MNXM1093504; biggM:p3almacp)
- Trans hexadecenoyl-[acp] (MNXM1094286; biggM:thexdecenoylacp)
- H2O (WATER; mnx:WATER), H2O, charge 0, SMILES [H]O[H]

The same reaction in each source database:
- BiGG PTDH: H2O H2O + Trans hexadecenoyl-[acp] = (3R)-3hydroxypalmitoyl-[acp]
